MNXR170571: formate:CoB-CoM heterodisulfide,ferredoxin reductase

Reaction: 2 oxidized [2Fe-2S]-[ferredoxin] (MNXM1089881) + coenzyme M-coenzyme B heterodisulfide (MNXM1145) + 2 formate (MNXM39) = 2 reduced [2Fe-2S]-[ferredoxin] (MNXM1089882) + 2 CO2 (MNXM13) + coenzyme M (MNXM399) + coenzyme B (MNXM921)
Not balanced or not checked.
Compounds:
- oxidized [2Fe-2S]-[ferredoxin] (MNXM1089881; rheaG:10000)
- coenzyme M-coenzyme B heterodisulfide (MNXM1145; chebi:58411), C13H22NO10PS3, charge -4, SMILES C[C@@H](OP(=O)([O-])[O-])[C@H](NC(=O)CCCCCCSSCCS(=O)(=O)[O-])C(=O)[O-]
- formate (MNXM39; chebi:15740), CHO2, charge -1, SMILES [H]C(=O)[O-]
- reduced [2Fe-2S]-[ferredoxin] (MNXM1089882; rheaG:10001)
- CO2 (MNXM13; chebi:16526), CO2, charge 0, SMILES O=C=O
- coenzyme M (MNXM399; chebi:58319), C2H5O3S2, charge -1, SMILES O=S(=O)([O-])CCS
- coenzyme B (MNXM921; chebi:58596), C11H19NO7PS, charge -3, SMILES C[C@@H](OP(=O)([O-])[O-])[C@H](NC(=O)CCCCCCS)C(=O)[O-]
EC numbers: 1.8.98.6 (formate:CoB-CoM heterodisulfide,ferredoxin reductase)

The same reaction in each source database:
- Rhea 55752: coenzyme B + coenzyme M + 2 reduced [2Fe-2S]-[ferredoxin] + 2 CO2 = coenzyme M-coenzyme B heterodisulfide + 2 formate + 2 oxidized [2Fe-2S]-[ferredoxin]
